Organism: Alkaliphilus oremlandii (strain OhILAs) (Clostridium oremlandii (strain OhILAs))

Sub-pathway: succinate from succinyl-CoA (ligase route)
Step 1 of 1: Succinate--CoA ligase [ADP-forming] subunit beta, gene sucC (Clos_0623), UniProt A8MM16, EC 6.2.1.5
  succinyl-CoA + ADP + phosphate => succinate + ATP + CoA [RHEA:17661]
  succinyl-CoA + GDP + phosphate => GTP + succinate + CoA [RHEA:22120]
  Cofactors: Mg(2+)
  Evidence for the pathway: by sequence model

Pathway: tricarboxylic acid cycle (carbohydrate metabolism) in Alkaliphilus oremlandii (strain OhILAs) (Clostridium oremlandii (strain OhILAs)).
